Buserelin
KEGG drug group DG00729

Class:
Hormonal agent
DG01494  Gonadotropin-releasing hormone receptor agonist

Members:
D07259  Buserelin (INN)
D01831  Buserelin acetate (JAN/USAN)  <JP>

Comment:
ATC code: L02AE01
